TunR regulon
Desulfovibrio piger ATCC 29098, RegPrecise 3

Biological process: Tungsten homeostasis; Molybdenum homeostasis
Effector: Molybdate; Tungsten
Regulator family: TunR
Regulator locus tag: DESPIG_00487
Regulog: TunR - Desulfovibrionales
Regulator type: Transcription factor
Regulation mode: activator
Size: 1 genes in 1 operons
Method: comparative genomics reconstruction; positions are relative to the first gene's start codon

Regulated operons:
Operon modA
  Site: TTGTCGCGCTTTTCGTATAATCCGTGCCTG at -99 (score 5)
  modA (DESPIG_00488): Molybdenum ABC transporter, periplasmic molybdenum-binding protein ModA (TC 3.A.1.8.1)
